RHEA:86899: a ganglioside SM1b (d18:1(4E)) + 3'-phosphoadenylyl sulfate = a ganglioside SB1a (d18:1(4E)) + adenosine 3',5'-bisphosphate + H(+)

Left side:
- a ganglioside SM1b (d18:1(4E)) [SO3-3-β-D-galactosyl-(1→3)-N-acetyl-β-D-galactosaminyl-(1→4)-β-D-galactosyl-(1→4)-β-D-glucosyl-(1↔1')-ceramide(d18:1(4E))(1−)]: CHEBI:142160; formula C45H78N2O26SR, charge -1; SMILES *C(=O)N[C@@H](CO[C@@H]1O[C@H](CO)[C@@H](O[C@@H]2O[C@H](CO)[C@H](O[C@@H]3O[C@H](CO)[C@H](O)[C@H](O[C@@H]4O[C@H](CO)[C@H](O)[C@H](OS(=O)(=O)[O-])[C@H]4O)[C@H]3NC(C)=O)[C@H](O)[C@H]2O)[C@H](O)[C@H]1O)[C@H](O)/C=C/CCCCCCCCCCCCC
- 3'-phosphoadenylyl sulfate [3'-phosphonato-5'-adenylyl sulfate(4−)]: CHEBI:58339; formula C10H11N5O13P2S, charge -4; SMILES Nc1ncnc2c1ncn2[C@@H]1O[C@H](COP(=O)([O-])OS(=O)(=O)[O-])[C@@H](OP(=O)([O-])[O-])[C@H]1O
Right side:
- a ganglioside SB1a (d18:1(4E)) [3-O-sulfo-β-D-galactosyl-(1→3)-N-acetyl-β-D-galactosaminyl-(1→4)-(3-O-sulfo)-β-D-galactosyl-(1→4)-β-D-glucosyl-(1↔1')-ceramide(d18:1(4E))(2−)]: CHEBI:142172; formula C45H77N2O29S2R, charge -2; SMILES *C(=O)N[C@@H](CO[C@@H]1O[C@H](CO)[C@@H](O[C@@H]2O[C@H](CO)[C@H](O[C@@H]3O[C@H](CO)[C@H](O)[C@H](O[C@@H]4O[C@H](CO)[C@H](O)[C@H](OS(=O)(=O)[O-])[C@H]4O)[C@H]3NC(C)=O)[C@H](OS(=O)(=O)[O-])[C@H]2O)[C@H](O)[C@H]1O)[C@H](O)/C=C/CCCCCCCCCCCCC
- adenosine 3',5'-bisphosphate [adenosine 3',5'-bismonophosphate(4−)]: CHEBI:58343; formula C10H11N5O10P2, charge -4; SMILES Nc1ncnc2c1ncn2[C@@H]1O[C@H](COP(=O)([O-])[O-])[C@@H](OP(=O)([O-])[O-])[C@H]1O
- H(+) [hydron]: CHEBI:15378; formula H, charge 1; SMILES [H+]
Reaction SMILES (left to right): *C(=O)N[C@@H](CO[C@@H]1O[C@H](CO)[C@@H](O[C@@H]2O[C@H](CO)[C@H](O[C@@H]3O[C@H](CO)[C@H](O)[C@H](O[C@@H]4O[C@H](CO)[C@H](O)[C@H](OS(=O)(=O)[O-])[C@H]4O)[C@H]3NC(C)=O)[C@H](O)[C@H]2O)[C@H](O)[C@H]1O)[C@H](O)/C=C/CCCCCCCCCCCCC.NC1=NC=NC2=C1N=CN2[C@@H]1O[C@H](COP(=O)([O-])OS(=O)(=O)[O-])[C@@H](OP(=O)([O-])[O-])[C@H]1O>>*C(=O)N[C@@H](CO[C@@H]1O[C@H](CO)[C@@H](O[C@@H]2O[C@H](CO)[C@H](O[C@@H]3O[C@H](CO)[C@H](O)[C@H](O[C@@H]4O[C@H](CO)[C@H](O)[C@H](OS(=O)(=O)[O-])[C@H]4O)[C@H]3NC(C)=O)[C@H](OS(=O)(=O)[O-])[C@H]2O)[C@H](O)[C@H]1O)[C@H](O)/C=C/CCCCCCCCCCCCC.NC1=NC=NC2=C1N=CN2[C@@H]1O[C@H](COP(=O)([O-])[O-])[C@@H](OP(=O)([O-])[O-])[C@H]1O.[H+]
Status: preliminary, chemically balanced.
Comment: Inferred reaction based on RHEA:79211 and RHEA:41736
Specific form of: a ganglioside SM1b + 3'-phosphoadenylyl sulfate = a ganglioside SB1a + adenosine 3',5'-bisphosphate + H(+) (RHEA:79211)
